Complex: FoxM1-Axin-GSK3beta complex
Species: Homo sapiens
Database: CORUM
Synonyms: FOXM1-AXIN1-GSK3B complex
Cell line: LN-229 cells
Purification: coimmunoprecipitation
Reference: PMID 26912724

Subunits (3):
- GSK3B (glycogen synthase kinase 3 beta): Glycogen synthase kinase-3 beta
- AXIN1 (axin 1): Axin-1
- FOXM1 (forkhead box M1): Forkhead box protein M1
